Oxyquinoline
Rattus norvegicus, Comparative Toxicogenomics Database, MeSH D015125

Interactions in context:
- [ferric chloride co-treated with Oxyquinoline] results in decreased expression of HMOX1 mRNA (PMID 15019574)
- [ferric chloride co-treated with Oxyquinoline] results in decreased expression of HMOX1 protein (PMID 15019574)
- [ferric chloride co-treated with Oxyquinoline] results in increased expression of HMOX1 mRNA (PMID 15019574)
- [ferric chloride co-treated with Oxyquinoline] results in increased expression of HMOX1 protein (PMID 15019574)
- [ferric chloride co-treated with Oxyquinoline] results in decreased expression of SOD2 protein (PMID 15019574)
- [ferric chloride co-treated with Oxyquinoline] results in increased expression of SOD2 mRNA (PMID 15019574)
- [ferric chloride co-treated with Oxyquinoline] results in increased expression of SOD2 protein (PMID 15019574)
- UGT2B15 protein results in increased metabolism of Oxyquinoline (PMID 7574722)

Effects on cell and tissue processes:
- Oxyquinoline analog promotes the reaction [linsidomine results in increased protein oxidation], in Myocytes, Cardiac, Cells, Cultured (PMID 28086193)
